Regulon: MetR regulon
Organism: Neisseria meningitidis MC58
Source: RegPrecise 3
Regulator type: Transcription factor
Regulation mode: repressor (activator)
Size: 3 genes in 2 operons
Method: comparative genomics reconstruction; positions are relative to the first gene's start codon
Biological process: Methionine biosynthesis
Effector: Homocysteine
Regulator family: LysR
Regulator locus tag: NMB2055
Regulog: MetR - Various betaproteobacteria

Regulated operons:
Operon metF-metE
  Sites: ATTAGAAATTTTCAT at -110 (score 4.1); TTGAAATTGACTCAT at -79 (score 4.1)
  metF (NMB0943): 5,10-methylenetetrahydrofolate reductase (EC 1.5.1.20)
  metE (NMB0944): 5-methyltetrahydropteroyltriglutamate--homocysteine methyltransferase (EC 2.1.1.14)
Operon metR
  Site: ATGAATTATTTTAAT at -47 (score 4.9)
  metR (NMB2055): Homocysteine-responsive transcriptional regulator of methionine metabolism, LysR family
